3-amino-3-phenylpropanoyl-CoA biosynthesis (MetaCyc pathway)

2 reactions in ModelSEED biochemistry, ordered through shared intermediates.

1. L-Phenylalanine <=> L-beta-Phenylalanine
  L-phenylalanine 2,3-aminomutase [(R)-3-amino-3-phenylpropanoate forming], rxn40128; EC 5.4.3.10
2. ATP + CoA + L-beta-Phenylalanine <=> PPi + AMP + (3R)-3-amino-3-phenylpropanoyl-CoA
  phenylalanine CoA ligase, rxn42053; dG'0 -1.8 +/- 0.4 kcal/mol (eQuilibrator)

Classes: Cofactor, Prosthetic Group, Electron Carrier, and Vitamin Biosynthesis